# IscR - Caulobacterales

Organism: Caulobacterales
Source: RegPrecise 3
Regulator type: Transcription factor
Regulation mode: activator (repressor)
Genomes: Caulobacter crescentus CB15 (1 genes); Caulobacter sp. K31 (10 genes); Phenylobacterium zucineum HLK1 (8 genes); Caulobacter segnis ATCC 21756 (8 genes)
Most common sites: ATACTTGACCGCCGCGCTTGGTCTT, ATACTTGACCGCTGCGCTTGGTCTT, ATACTTGACTGCTGCGCTAGGTCTT

Regulated gene orthologs, most conserved first:
- iscR (Iron-sulfur cluster regulator IscR): 4 of 4 genomes (CC1866, Caul_2586, PHZ_c1722, Cseg_2153)
- iscS (Cysteine desulfurase (EC 2.8.1.7), IscS subfamily): 3 of 4 genomes (Caul_2587, PHZ_c1721, Cseg_2152)
- sufB (Iron-sulfur cluster assembly protein SufB): 3 of 4 genomes (Caul_2588, PHZ_c1720, Cseg_2151)
- sufC (Iron-sulfur cluster assembly ATPase protein SufC): 3 of 4 genomes (Caul_2591, PHZ_c1719, Cseg_2150)
- sufD (Iron-sulfur cluster assembly protein SufD): 3 of 4 genomes (Caul_2592, PHZ_c1718, Cseg_2149)
- sufS (Cysteine desulfurase (EC 2.8.1.7), SufS subfamily): 3 of 4 genomes (Caul_2593, PHZ_c1717, Cseg_2148)
- sufT (Iron sulfur cluster assembly protein SufT): 3 of 4 genomes (Caul_2594, PHZ_c1716, Cseg_2147)
- sufA (Iron binding protein SufA for iron-sulfur cluster assembly): 3 of 4 genomes (Caul_2595, PHZ_c1715, Cseg_2146)
- Caul_2589 (Hypothetical protein): 1 of 4 genomes (Caul_2589)
- Caul_2590 (Hypothetical protein): 1 of 4 genomes (Caul_2590)

Biological process: Iron-sulfur cluster biogenesis
Effector: Iron-sulfur cluster redox state
Regulator family: Rrf2
